Curated chemical-gene interactions, Comparative Toxicogenomics Database
Organism: Mus musculus

The compound results in increased activity of protein:
- Ggt1 (PMID 1739614)

Effects on cell and tissue processes:
- the compound results in increased cell differentiation, in Cell Line, Tumor (PMID 1739614)
- [the compound co-treated with Butyrates] results in decreased cell population proliferation, in Cell Line, Tumor (PMID 1739614)
- [the compound co-treated with Mycophenolic Acid] results in decreased cell population proliferation, in Cell Line, Tumor (PMID 1739614)
- [the compound co-treated with tiazofurin] results in decreased cell population proliferation, in Cell Line, Tumor (PMID 1739614)
- the compound results in decreased cell population proliferation, in Cell Line, Tumor (PMID 1739614)
- the compound inhibits the reaction [Amsacrine results in increased DNA catabolic process], in Cell Line, Tumor, Cell Nucleus (PMID 6309576)

Compound: Novobiocin (MeSH D009675)
